# C5x-C6a:N1x+*-*+O6a:C1y+O5x-C1y+O6a; N1x-N1a:C5x-*:C1x-C1b
KEGG reaction class RC02597 (atom-type changes at the reaction centre, the different atoms and the matched atoms)

[Substrate-product pairs]
- Streptothricin F / Streptothricin F acid

[Reactions]
- Streptothricin F + H2O <=> Streptothricin F acid (R09657)
